Regulon: FruR2 regulon
Organism: Rhodospirillum rubrum ATCC 11170
Source: RegPrecise 3
Regulator type: Transcription factor
Regulation mode: repressor
Size: 4 genes in 2 operons
Method: comparative genomics reconstruction; positions are relative to the first gene's start codon
Biological process: Fructose utilization
Effector: Fructose-1-phosphate
Regulator family: LacI
Regulator locus tag: Rru_A1973
Regulog: FruR2 - Rhodospirillales

Regulated operons:
Operon fruR2
  Site: GAGTGAAAACGATTTCACAA at -106 (score 5.4)
  fruR2 (Rru_A1973): Transcriptional regulator of fructose utilization, LacI family
Operon fruB-fruK-fruA
  Site: TTGTGAAATCGTTTTCACTC at -142 (score 5.4)
  fruB (Rru_A1972): PTS system, fructose-specific IIA component (EC 2.7.1.69) / Phosphotransferase system, phosphocarrier protein HPr / Phosphoenolpyruvate-protein phosphotransferase of PTS system (EC 2.7.3.9)
  fruK (Rru_A1971): 1-phosphofructokinase (EC 2.7.1.56)
  fruA (Rru_A1970): PTS system, fructose-specific IIB component (EC 2.7.1.69) / PTS system, fructose-specific IIC component (EC 2.7.1.69)
